Identification of key PI3K-Akt Signaling Pathway downregulated proteins in TurNP + EP compared to TurNP in MDA-MB-231 cells
High-throughput, Label-Free Quantitative Proteomic Studies of the Anticancer Effects of Electrical Pulses with Turmeric Silver Nanoparticles: an in vitro Model Study. Lakshya Mittal, et al. Sci Rep. 2020;10:7258. PMC7190727, F6

Identification of key PI3K-Akt Signaling Pathway downregulated proteins in TurNP + EP compared to TurNP in MDA-MB-231 cells. Proteins from GO term “PI3K-Akt Signaling Pathway” from KEGGpathway analysis were uploaded to the Cytoscape 3.6.1 software and matched to the PI3K-Akt Signaling Pathway using the WikiPathway app (beta), with the degree of shading representing the fold change.
